MNXR170444: reaction in the MetaNetX namespace

Reaction: 2-oxoglutarate (MNXM1368744) + 3-methylundecanoyl-CoA (MNXM145741) + O2 (MNXM735438) = CO2 (MNXM13) + succinate (MNXM25) + 2-hydroxy-3-methylundecanoyl-CoA (MNXM745551)
Mass and charge balanced.
Compounds:
- 2-oxoglutarate (MNXM1368744; chebi:16810), C5H4O5, charge -2, SMILES O=C([O-])CCC(=O)C(=O)[O-]
- 3-methylundecanoyl-CoA (MNXM145741; chebi:84183), C33H54N7O17P3S, charge -4, SMILES CCCCCCCCC(C)CC(=O)SCCNC(=O)CCNC(=O)[C@H](O)C(C)(C)COP(=O)([O-])OP(=O)([O-])OC[C@H]1O[C@@H](N2C=NC3=C2N=CN=C3N)[C@H](O)[C@@H]1OP(=O)([O-])[O-]
- O2 (MNXM735438; chebi:15379), O2, charge 0, SMILES O=O
- CO2 (MNXM13; chebi:16526), CO2, charge 0, SMILES O=C=O
- succinate (MNXM25; chebi:30031), C4H4O4, charge -2, SMILES O=C([O-])CCC(=O)[O-]
- 2-hydroxy-3-methylundecanoyl-CoA (MNXM745551; chebi:138632), C33H54N7O18P3S, charge -4, SMILES CCCCCCCCC(C)C(O)C(=O)SCCNC(=O)CCNC(=O)[C@H](O)C(C)(C)COP(=O)([O-])OP(=O)([O-])OC[C@H]1O[C@@H](N2C=NC3=C2N=CN=C3N)[C@H](O)[C@@H]1OP(=O)([O-])[O-]

The same reaction in each source database:
- Rhea 55184: 3-methylundecanoyl-CoA + 2-oxoglutarate + O2 = 2-hydroxy-3-methylundecanoyl-CoA + succinate + CO2
